SynGO synapse annotation of Ppfia3
GO-CAM causal activity model. Organism: Mus musculus.
Rationale: Using a constutitive Liprin a3 knockout (KO), Wong et.al. shows that Liprin a3 mediates synaptic vesicle docking. In transmission electron microscopy of individual sections, KO showed an ~25% reduction in the number of docked vesicles. Tethered vesicles (<100 nm from the active zone) were similarly affected. Similar observations were observed with two different fixation methods (glutaraldehyde and cryo-fixation). The KO is characterized in figure 2, showing absence of the protein in western blot using 3 different antibodies.. Experimental description: Primary mouse hippocampal cultures were generated from newborns as previously described (20), and all analyses were performed at DIV 14-17.

Annotated activities:
1. activity of Ppfia3 [PMID 29439199]
   part of: obsolete synaptic vesicle docking (occurs in hippocampal formation) [PMID 29439199]

Gene products: Ppfia3